A lipid-related gene of Mus musculus (LIPID MAPS Proteome Database).

EC Number: 1.1.1.141
Catalytic Activity: (5Z,13E,15S)-11-alpha,15-dihydroxy-9-oxoprost- 5,13-dienoate + NAD(+) = (5Z,13E)-11-alpha-hydroxy-9,15- dioxoprost-5,13-dienoate + NADH.
Function: Prostaglandin inactivation. Contributes to the regulation of events that are under the control of prostaglandin levels. Catalyzes the NAD-dependent dehydrogenation of lipoxin A4 to form 15-oxo-lipoxin A4 (By similarity). {ECO:0000250}.
Similarity: Belongs to the short-chain dehydrogenases/reductases (SDR) family. {ECO:0000305}.
Subcellular Location: Cytoplasm {ECO:0000250}.
Subunit: Homodimer. {ECO:0000250}.
Tissue Specificity: Expressed in lung, intestine, stomach and liver. {ECO:0000269 PubMed:8950170}.
KEGG pathways: Transcriptional misregulation in cancer
BioCyc pathways: biosynthesis of prostaglandins
Reactome pathways: Synthesis of Lipoxins (LX); Synthesis of Prostaglandins (PG) and Thromboxanes (TX)
GO function: 15-hydroxyprostaglandin dehydrogenase (NAD+) activity (ISS); catalytic activity (ISS); NAD binding (ISS); NAD+ binding (ISS); prostaglandin E receptor activity (ISS)
GO process: ductus arteriosus closure (IMP); female pregnancy (ISS); negative regulation of cell cycle (ISS); ovulation (ISS); parturition (ISS); prostaglandin metabolic process (ISS); thrombin receptor signaling pathway (ISS); transforming growth factor beta receptor signaling pathway (ISS)
GO component: basolateral plasma membrane (IDA); cytoplasm (IEA); extracellular vesicular exosome (IEA)
Domains: Glucose/ribitol dehydrogenase; NAD(P)-binding domain; Short-chain dehydrogenase/reductase SDR; Short-chain dehydrogenase/reductase, conserved site

Together, these records describe Hpgd, hydroxyprostaglandin dehydrogenase 15 (NAD) (Mus musculus).